# YAP7 regulon

Organism: Candida glabrata CBS138
Source: YEASTRACT+
Targets: 172 genes: 165 with DNA binding evidence, 16 with expression evidence, 9 with both
Sign: positive means that the factor raises the gene's expression

ChIP (direct evidence; Merhej 2015, PMID 25732006). Strain CBS138. Condition: 1mM NO. Genes negatively regulated (1):
YHB1

ChIP (direct evidence; Merhej 2015, PMID 25732006). Strain CBS138. Condition: Control. Genes negatively regulated (1):
YHB1

ChIP (direct evidence; PMID 27242683). Strain CBS138. Condition: Control. Genes bound (165):
ADH6, APE1, AWP13, CAGL0A00209g, CAGL0A00297g, CAGL0A00319g, CAGL0A03608g, CAGL0B01727g, CAGL0B01771g, CAGL0B02343g, HAP1A, PST3, CAGL0B04895g, CCC1, CAGL0C01331g, CAGL0C02519g, CAGL0C02827g, CAGL0C02893g, CAGL0C02937g, CAGL0C04785g, CAGL0C04807g, CAGL0D00198g, CAGL0D01914g, CAGL0D02728g, CAGL0E01353g,
CAGL0E01529g, CAGL0E01991g, CAGL0E03828g, CAGL0E03850g, CAGL0E03916g, CAGL0E04070g, CAGL0E04158g, CAGL0E04548g, CAGL0E04554g, CAGL0E04884g, CAGL0E06116g, CAGL0E06270g, CAGL0E06292g, CAGL0F00627g, CAGL0F00649g, CAGL0F03003g, CAGL0F03025g, CAGL0F04015g, TEC2, CAGL0F04521g, CAGL0F04543g, CAGL0F04763g, CAGL0F04785g, CAGL0F04917g, CAGL0F04939g,
CAGL0F06061g, CAGL0F06127g, CAGL0F07117g, CAGL0F07997g, CAGL0G01947g, PDC5, CAGL0G02959g, CAGL0G03487g, CAGL0G04895g, CAGL0G05269g, CAGL0G07645g, CAGL0G07667g, CAGL0G08844g, CAGL0G08866g, CAGL0H00484g, CAGL0H00803g, CAGL0H00825g, CAGL0H03751g, CAGL0H03773g, CAGL0H05687g, CAGL0H06105g, CAGL0H06303g, CAGL0H08129g, CAGL0H09130g, CAGL0I01320g,
CAGL0I02574g, CAGL0I04224g, SUT1, CAGL0I06787g, CAGL0I06809g, CAGL0I07425g, CAGL0I07447g, CAGL0I07535g, RIB3, CAGL0I08195g, CAGL0I08987g, CAGL0I09086g, CAGL0I09834g, CAGL0I09856g, CAGL0J02090g, CAGL0J02112g, CAGL0J03960g, CAGL0J04004g, CAGL0J04092g, CAGL0J04136g, CAGL0J05159g, CAGL0J07106g, CAGL0J07128g, CAGL0J07568g, CAGL0J07590g,
CAGL0J08800g, CAGL0J08822g, CAGL0J09680g, CAGL0K03003g, GLN1, CAGL0K07007g, CAGL0K08162g, CAGL0K08514g, CAGL0K09350g, CAGL0K10956g, CAGL0K10978g, CAGL0L01793g, CAGL0L02431g, CAGL0L02453g, CAGL0L02607g, CAGL0L04730g, CAGL0L05742g, CAGL0L05786g, CAGL0L05830g, CAGL0L06072g, CAGL0L06374g, CAGL0L09911g, TPO4, CAGL0L10934g, CAGL0L13046g,
CAGL0L13288g, TEC1, SPT7, CAGL0M01870g, CAGL0M01958g, PDR12, CAGL0M08624g, CAGL0M08646g, CAGL0M09207g, CAGL0M09229g, CAGL0M11726g, CAGL0M12012g, CCP1, EPA1, EPA11, EPA3, ERG11, FCY2, FLR1, FPS2, HOG1, MAS1, PDC1, PHO81, PWP1,
PWP3, PWP7, PYK1, ROM2, SIR4, SIT1, STR3, TAL1, TKL1, YAP6, YAP7, YCF1, YHB1, YPS10, YPS11

RT-PCR - wt vs TF mutant (indirect evidence; Merhej 2015, PMID 25732006). Strain CBS138. Condition: Control. Genes negatively regulated (1):
YHB1

Microarray analysis - wt vs TF mutant (indirect evidence; Merhej 2015, PMID 25732006). Strain CBS138. Condition: Control. Genes negatively regulated (1):
YHB1

Microarray analysis - wt vs TF mutant (indirect evidence; PMID 27242683). Strain CBS138. Condition: Control. Genes negatively regulated (11):
AWP3, CAGL0D02728g, CAGL0F04521g, CAGL0J03960g, CAGL0J09680g, CAGL0K10978g, CAGL0L09911g, CAGL0M01870g, CCP1, SCM4, YHB1

Microarray analysis - wt vs TF mutant (indirect evidence; PMID 27242683). Strain CBS138. Condition: Control. Genes positively regulated (5):
CAGL0C03740g, CAGL0F07953g, CAGL0K05813g, EPA6, GLK1

Systematic name: CAGL0F01265g
